OptFlux repository model iOG654: Tryptophan metabolism
Organism: Natronomonas pharaonis
2 reactions.
The model file names no subsystems; reactions are grouped by the subsystem or pathway that their identifiers have in BiGG, VMH, KEGG or MetaCyc, so a group may be only a fragment of its pathway.

1. Indole-3-acetamide amidohydrolase (R03096)
   Indole-3-acetamide + H2O <-> Indole-3-acetate + NH3 + H+  (intracellular)

2. Substrate,reduced-flaboprotein:oxygen oxidoreductase (R03629)
   Melatonin + Reduced flavoprotein + Oxygen + H+ <-> 6-Hydroxymelatonin + Oxidized flavoprotein + H2O  (intracellular)